L-asparagine biosynthesis II

Organism: Escherichia coli K-12 MG1655
Source: EcoCyc 27.1

Reactions in order:
1. L-aspartate + ammonium + ATP => H+ + L-asparagine + diphosphate + AMP (EC 6.3.1.1; ASNSYNA-RXN)
   enzyme: L-aspartate:ammonia ligase (AMP-forming), encoded by asnB (b0674); cofactors: Mg2+; Km L-aspartate 530 µM, ammonium 17000 µM; kcat ammonium 0.5 /s, L-aspartate 0.4 /s; evidence: experimental, PMID 7907328, 6102982
   enzyme: asparagine synthetase, encoded by asnA (b3744); cofactors: Mg2+; inhibited by ammonia (competitive), AMP (competitive), L-asparagine (competitive); Km ATP 270 µM; evidence: experimental, PMID 4895361, 4895362, 1369484

Genes (2): asnB, asnA

Identifier: ASPARAGINESYN-PWY
Synonyms: L-asparagine - L-aspartate pathway
Pathway class: Asparagine Biosynthesis
Part of: superpathway of L-aspartate and L-asparagine biosynthesis; superpathway of L-asparagine biosynthesis
Evidence: experimental

Summary:
L-asparagine is synthesized in E. coli from L-aspartate by either of two reactions, utilizing either L-glutamine (see L-asparagine biosynthesis I) or ammonia (this pathway) as the amino group donor. Both reactions are ATP driven and yield AMP and pyrophosphate.

The first reaction is catalyzed only by asparagine synthetase B, while the second reaction is catalyzed by both asparagine synthetase A and asparagine synthetase B,

Null mutations in both encoding genes, asnA and asnB, result in asparagine auxotrophy, as does a null mutation only in asnB under conditions of ammonia-limited growth. A null mutation only in asnA has no observable phenotype.

The only known role of asparagine in the metabolism of E. coli is as a constituent of protein.

Review: Reitzer, L. (2004) "Biosynthesis of Glutamate, Aspartate, Asparagine, L-Alanine, and D-Alanine." EcoSal 3.6.1.3.
